MNXR169229: reaction in the MetaNetX namespace

Reaction: (9Z-octadecenoyl)-glycerol (MNXM62427) + H2O (WATER) = octanoate (MNXM750) + glycerol (MNXM89612)
Not balanced or not checked.

The same reaction in each source database:
- Rhea 48500: octanoylglycerol + H2O = octanoate + glycerol + H(+)
